One subsystem of Ankrah2021 - Genome scale metabolic model of Drosophila gut microbe Lactobacillus plantarum (BioModels MODEL2002040006), a genome-scale metabolic model of Lactiplantibacillus plantarum: 15 reactions and 18 genes.

- Cytidine + ITP → CMP + H+ + IDP in the cytoplasm. CYTDK3 (EC 2.7.1.49), encoded by LpDm1_0117.
- Cytosine + H2O + H+ → Ammonium + Uracil in the cytoplasm. Cytosine deaminase (EC 3.5.4.1), encoded by LpDm1_0822.
- 5-Phospho-alpha-D-ribose 1-diphosphate + Uracil → Diphosphate + UMP in the cytoplasm. Uracil phosphoribosyltransferase (EC 2.4.2.9), encoded by LpDm1_1308 or LpDm1_0629 or LpDm1_2747.
- alpha-D-Ribose 5-phosphate + Uracil → H2O + Pseudouridine 5 phosphate in the cytoplasm. YUMP synthetase (EC 4.2.1.70), encoded by LpDm1_0102 or LpDm1_0260 or LpDm1_1455 or LpDm1_2748 or LpDm1_0674 or LpDm1_1148 or LpDm1_2658 or LpDm1_1551.
- ATP + Cytidine → ADP + CMP + H+ in the cytoplasm. ATP:cytidine 5'-phosphotransferase (EC 2.7.1.48), encoded by LpDm1_0117.
- Cytidine + GTP → CMP + GDP + H+ in the cytoplasm. Cytidine kinase (GTP) (EC 2.7.1.48), encoded by LpDm1_0117.
- ATP + Deoxyuridine → ADP + dUMP + H+ in the cytoplasm. Deoxyuridine kinase (ATP:Deoxyuridine) (EC 2.7.1.21), encoded by LpDm1_1313.
- ATP + dUMP → ADP + dUDP in the cytoplasm. URIDK2 (EC 2.7.4.22), encoded by LpDm1_0280.
- H2O + Uridine → D-Ribose + Uracil in the cytoplasm. PYRNS1 (EC 3.2.2.8), encoded by LpDm1_2095.
- Reduced thioredoxin + UTP → dUTP + H2O + Oxidized thioredoxin in the cytoplasm. Ribonucleoside triphosphate reductase  UTP (EC 1.17.4.2), encoded by LpDm1_0654 or LpDm1_1882.
- ATP + Thymidine → ADP + dTMP + H+ in the cytoplasm. Thymidine kinase (ATP:thymidine) (EC 2.7.1.21), encoded by LpDm1_1313.
- GTP + Thymidine → dTMP + GDP + H+ in the cytoplasm. Thymidine kinase GTPThymidine (EC 2.7.1.21), encoded by LpDm1_1313.
- ATP + Uridine → ADP + H+ + UMP in the cytoplasm. Uridine kinase  ATPUridine (EC 2.7.1.48), encoded by LpDm1_0117.
- GTP + Uridine → GDP + H+ + UMP in the cytoplasm. Uridine kinase (GTP:Uridine) (EC 2.7.1.48), encoded by LpDm1_0117.
- ITP + Uridine → H+ + IDP + UMP in the cytoplasm. Uridine kinase (ITP:Uridine) (EC 2.7.1.48), encoded by LpDm1_0117.

Subsystem: Pyrimidine metabolism